EC 3.2.1.68: isoamylase (BRENDA) (part 1 of 3)
Reaction: alpha-Glcp-(1-3)-alpha-Glcp-(1-6)-[alpha-Glcp-(1-3)-alpha-Glcp-(1-6)-alpha-Glcp-(1-3)-alpha-Glcp-(1-3)]-alpha-Glcp-(1-3)-alpha-Glcp + 2 H2O = 2 alpha-Glcp-(1-3)-alpha-Glcp + alpha-Glcp-(1-3)-alpha-Glcp-(1-3)-alpha-Glcp-(1-3)-alpha-Glcp
Class: Hydrolases > Glycosylases > Glycosidases, i.e. enzymes that hydrolyse O- and S-glycosyl compounds
Synonyms: debranching enzyme, alkaline isoamylase, alpha 1,6-glucan hydrolase, bacterial isoamylase, Cythophaga isoamylase, glycogen 6-glucanohydrolase, isoamylase II, maize Sugary-1 isoamylase, pancreatic isoamylase isoA, Pseudomonas isoamylase, plant isoamylase, potato isoamylase, rice isoamylase, SU1 isoamylase, yeast isoamylase, glycogen debranching enzyme, alpha-1,6-glucosidase, isoamylase1, ISA1, AtISA1, AtISA2, AtISA3, AtISA1/AtISA2 isoamylase, isoamylase 3, ISA3, TreX, isoamylase, glycogen alpha-1,6-glucanohydrolase, OsISA1, OsISA2, PvISA1, PvISA3, PvISA2, glycogen-debranching enzyme, GlgX, ISA2, isoamylase-type starch-debranching enzyme, ISA, glycogen-6-glucanohydrolase, isoamylase-type starch debranching enzyme 2, ZmISA2, isoamylase-type starch debranching enzyme 1, DBE, ISA1-type DBE, DBEI, ArDBEp, isoamylase-type debranching enzyme, isoamylase 1, starch debranching enzyme, CrISA1, isoamylase 2, IAM, glycogen-6-glucanogydrolase, ZmISA1
BRENDA pathways: glycogen biosynthesis
KEGG pathways: Biosynthesis of secondary metabolites; Starch and sucrose metabolism
MetaCyc pathways: glycogen biosynthesis I (from ADP-D-Glucose); starch biosynthesis; starch degradation I; starch degradation II; trehalose biosynthesis V

Protein in Pseudomonas amyloderamosa: studied in [Amemura 1988, Kitagawa 1975, Katsuya 1998, Kang 2008, Park 2007b, Wang 2010, Kobayashi 2016]; strain KlC, revertant strain of Kl [Amemura 1980, Kato 1977]; gram-negative soil bacterium, strain SB-15 [Lee 1972, Yokobayashi 1970]; isomylase-hyperproducing mutant of SB-15 [Fujita 1990]; SMP1 [Ara 1993]; isoamylase hyperproducing mutant derived from JD-210 [Lin 1994]; isoamylase-hyperproducing mutant; SMP1 [Krohn 1997]; iam (P10342) [Ray 2011]
Natural substrates and products in Pseudomonas amyloderamosa: starch + H2O -> ? [Amemura 1988, Amemura 1980, Kato 1977, Kitagawa 1975, Lee 1972, Yokobayashi 1970]; isoamylase is one of the starch-debranching enzymes which catalyzes the hydrolysis of alpha-1,6-glucosidic linkages specific in alpha-glucans including amylopectin, branched starch, and glycogen [Wang 2010]
Substrates and products in Pseudomonas amyloderamosa: alpha-D-glucan + H2O -> ? (cleavage of alpha-D-glucosidic linkages of certain branched alpha-D-glucans) [Amemura 1988]; amylopectin + H2O -> maltose + maltooligosaccharides (or the beta-limit dextrins, cleaves the branching points completely in vitro) [Amemura 1988, Amemura 1980, Kato 1977, Kitagawa 1975, Lee 1972, Ara 1993]; glycogen + H2O -> maltose + maltooligosaccharides (cleaves the branching points completely in vitro) [Amemura 1988, Amemura 1980, Kato 1977, Kitagawa 1975, Lee 1972, Yokobayashi 1970, Ara 1993]; glycogen + H2O -> maltose + maltooligosaccharides (or the beta-limit dextrins) [Amemura 1988, Amemura 1980, Kato 1977, Kitagawa 1975, Lee 1972, Yokobayashi 1970, Ara 1993]; direct debranching enzyme, attacks unmodified glycogen and/or amylopectin with hydrolysis of the 1,6-bond, smallest substrate is not known [Amemura 1988, Lee 1972]; distinguished from alpha-dextrin endo-1,6-alpha-glucosidase, EC 3.2.1.41, by the inability of isoamylase to attack pullulan, and by limited action on alpha-limit dextrins, action on glycogen however is complete in contrast to limited action by alpha-dextrin glucanohydrolase, 1,6-linkage hydrolysed only at branch point [Amemura 1988]; amylopectin + H2O -> maltose + maltooligosaccharides (waxy maize amylopectin, potato amylopectin, amylopectin beta-dextrin) [Lee 1972]; amylopectin phi-dextrin + H2O -> maltotetraose (substrate on which all 3 types of debranching enzymes act) [Lee 1972]; glycogen + H2O -> maltose + maltooligosaccharides (oyster glycogen, glycogen beta-dextrin, rabbit liver glycogen) [Lee 1972]; amylopectin + H2O -> maltose + maltooligosaccharides (or the beta-limit dextrins, cleaves the branching points completely in vitro; product: hydrolysis of beta-limit dextrins forming maltotriose as main reaction product) [Yokobayashi 1970, Katsuya 1998]; branched chain oligosaccharides + H2O -> maltotriose + higher maltosaccharides (product: no detectable maltose released, characteristic action is hydrolysis of alpha 1,6-glucosidic linkages, but alpha 1,6 glucosidic linkages attaching maltose residues to chains of alpha 1,4-linked glucose residues are not readily hydrolyzed) [Yokobayashi 1970]; maltose + H2O -> ? [Yokobayashi 1970]; maltose + H2O -> ? (iam gene induced by maltose) [Fujita 1990, Krohn 1997]; di-O-alpha-maltosyl-beta-cyclodextrin + H2O <=> maltose + beta-cyclodextrin [Kang 2008]; amylopectin + H2O -> linear maltooligosaccharides [Park 2007b]; corn amylopectin + H2O -> ? [Wang 2010]
Substrates and products in Pseudomonas amyloderamosa: alpha-limit dextrin + H2O -> linear maltooligosaccharides [Ray 2011]; amylopectin + H2O -> maltose + maltooligosaccharides (isoamylase is a direct debranching enzyme with the ability to cleave all the alpha-1,6 linkages of glycogen both inner and outer branching points of soluble amylopectin) [Ray 2011]; beta-limit dextrin + H2O -> linear maltooligosaccharides [Ray 2011]; glycogen + H2O -> maltose + maltooligosaccharides [Ray 2011]; no activity towards pullulan [Ray 2011]; amylopectin + H2O -> ? (the enzyme can debranch almost all of component chains of amylopectin) [Kobayashi 2016]; phytoglycogen + H2O -> ? (the enzyme can debranch almost all of component chains of phytoglycogen) [Kobayashi 2016]
Inhibitors (-) in Pseudomonas amyloderamosa: maltotriose (competitive inhibitor) [Kato 1977]; 2,4-dinitrofluorobenzene [Kitagawa 1975]; 2-Hydroxy-5-nitrobenzyl bromide [Kitagawa 1975]; Ag2+ [Kitagawa 1975]; amylose [Kitagawa 1975]; cellobiose (10 mM, 0.4% amylose, relative activity 88%) [Kitagawa 1975]; corn amylose [Kitagawa 1975]; Cu2+ (relative activity 78%) [Kitagawa 1975]; cyclomaltoheptaose (10 mM, 0.4% amylose, relative activity 93%) [Kitagawa 1975]; D-glucono-delta-lactone (relative activity 87%) [Kitagawa 1975]; D-glucose (10 mM, 0.4% amylose, relative activity 95%) [Kitagawa 1975]; guanidine hydrochloride (3 M, activity completely lost) [Kitagawa 1975]; Hg2+ [Kitagawa 1975, Ara 1993]; Iodine (relative activity 93%) [Kitagawa 1975]; iodoacetate [Kitagawa 1975]; isomaltose (10 mM, 0.4% amylose, relative activity 82%) [Kitagawa 1975]; maltose (10 mM, inhibition slightly, with 0.4% amylose relative activity 90%) [Kitagawa 1975]; maltotetraose (10 mM, 0.4% amylose, relative activity 50%) [Kitagawa 1975]; maltotriose (10 mM, 0.4% amylose, relative activity 53%) [Kitagawa 1975]; N-bromosuccinimide [Kitagawa 1975, Ara 1993]; oligosaccharides with alpha-1,4-glucosidic linkages [Kitagawa 1975]; Phenylmercuriacetate [Kitagawa 1975]; SDS (0,1%, activity completely lost) [Kitagawa 1975]; Succinic anhydride (relative activity 94%) [Kitagawa 1975]; Urea (20% activity retained) [Kitagawa 1975]; xylose (10 mM, 0.4% amylose, relative activity 97%) [Kitagawa 1975]; CuCl2 (1 mM, 30% inhibition) [Yokobayashi 1970]; HgCl2 (0.1 mM 34% inhibition; 1 mM, 41% inhibition) [Yokobayashi 1970]; iodoacetate (10 mM, 13% inhibition) [Yokobayashi 1970]; NaF (1 mM, 19% inhibition) [Yokobayashi 1970]; p-chloromercuribenzoate (1 mM 34% inhibition; 1 mM, complete inhibition) [Yokobayashi 1970]; inhibitory effect of pressure and agitation speed on isoamylase activity in supercritical CO2, overview [Wang 2010]
Specific activity in Pseudomonas amyloderamosa: 190 µmol/min/mg [Kato 1977]; 59.1 µmol/min/mg [Yokobayashi 1970]; 59 µmol/min/mg [Fujita 1990]
Localisation in Pseudomonas amyloderamosa: extracellular [Amemura 1988, Kato 1977, Yokobayashi 1970, Krohn 1997]
Subunits in Pseudomonas amyloderamosa: dimer (2 * 46000, sedimentation equilibrium) [Amemura 1980, Kitagawa 1975]; dimer (2 * 52000, gel filtration) [Amemura 1980]; dimer (dimers probably obtained by partial proteolytic degradation) [Amemura 1980]; monomer (gel electrophoresis) [Amemura 1980]; dimer (2 * 50000, not linked covalently) [Kitagawa 1975]; monomer [Ara 1993]; x * 95000, SDS-PAGE [Ray 2011]
Molecular weight in Pseudomonas amyloderamosa: 80810 Da (SB-15, DNA sequence analysis) [Amemura 1988]; 86000-94000 Da (SB-15, gel filtration, SDS-PAGE) [Amemura 1988]; 46000 Da (2 * 46000, sedimentation equilibrium) [Amemura 1980, Kitagawa 1975]; 52000 Da (2 * 52000, gel filtration) [Amemura 1980]; 86000-94000 Da (86000, undegraded polypeptide chain, SDS-PAGE) [Amemura 1980]; 88000 Da (calculated by comparison with standard proteins) [Amemura 1980]; 90000 Da (undegraded polypeptide chain) [Amemura 1980]; 94000 Da (native enzyme, centrifugation analysis) [Amemura 1980, Kitagawa 1975]; 50000 Da (2 subunits, not linked covalently) [Kitagawa 1975]; 94000 Da (sedimentation equilibrium) [Kitagawa 1975]; 94000 Da [Lee 1972, Yokobayashi 1970]; 95000 Da (gel electrophoresis, low speed sedimentation) [Yokobayashi 1970]; 80000 Da [Katsuya 1998]; 86000-94000 Da [Krohn 1997]; 95000 Da (x * 95000, SDS-PAGE) [Ray 2011]
pH optimum in Pseudomonas amyloderamosa: 3-4 (starch, 0.1 M acetate-HCl buffer, pH 3.5, 0.1 M phosphate-citric acid buffer, pH 4) [Yokobayashi 1970]; 3-4 [Krohn 1997]; 3.5 (assay at) [Wang 2010]
pH range in Pseudomonas amyloderamosa: 1-5 (starch, 0.1 M acetate-HCl buffer) [Yokobayashi 1970]; 2.2-7.8 (0.1 M phosphate-citric acid buffer) [Yokobayashi 1970]
Temperature optimum in Pseudomonas amyloderamosa: 52 °C (starch, 10 min reaction at pH 3.5) [Yokobayashi 1970]; 40 °C (assay at) [Wang 2010]
Temperature range in Pseudomonas amyloderamosa: 30-60 °C (not active above, starch) [Yokobayashi 1970]
pH stability in Pseudomonas amyloderamosa: 3.5-5.5 [Kato 1977]; 2.5-7.5 [Yokobayashi 1970]
Thermal stability in Pseudomonas amyloderamosa: 45 °C (not stable above) [Yokobayashi 1970]; 60 °C (activity decreased about 95%) [Yokobayashi 1970]; 65 °C (heating 10 min at 65°C results in complete loss of activity) [Yokobayashi 1970]
Stability in Pseudomonas amyloderamosa: quite stable in maltose-containing buffer [Lin 1994]; Pseudomonas isoamylase immobilized physically by raw starch adsorption results in an increase in pH and temperature stability and a retention of about 75% of activity even after 75 days [Ray 2011]
Storage in Pseudomonas amyloderamosa: 4°C several months [Yokobayashi 1970]; 4°C for 5 months 85% enzyme activity retained, preservation with 0.1% potassium sorbate isoamylase activity was not reduced until 2 months of incubation [Lin 1994]
Crystal structure in Pseudomonas amyloderamosa: crystallized from ammonium sulfate solution, crystals belong to orthorhombic space group P212121 [Katsuya 1998]
Cloning in Pseudomonas amyloderamosa: plasmid pIAM275, pUC9 carrying iam gene, Escherichia coli, recominant plasmid does not direct the synthesis of isoamylase in Escherichia coli , sequenced [Fujita 1990]; expressed in Saccharomyces cerevisiae [Ray 2011]; expressed in Escherichia coli BL21 cells [Kobayashi 2016]
Purification in Pseudomonas amyloderamosa: raw starch desorption adsorption [Ray 2011]; HitrapQ column chromatography and TSKgel DEAE-5PW column chromatography [Kobayashi 2016]
Application in Pseudomonas amyloderamosa: analysis (elucidating of the finestructures of various polysaccharides) [Amemura 1988, Kato 1977, Fujita 1990]; nutrition (industrial production of amylose, maltose and D-glucose from starch, alone or in combination with beta-amylase and glucoamylase production) [Amemura 1988, Kato 1977, Fujita 1990]; analysis [Lee 1972, Krohn 1997]; nutrition (strain MI-414 for industrial use, produces 10fold more isoamylase than SB-15) [Fujita 1990]; nutrition [Ara 1993]; analysis (Di-O-a-maltosyl-beta-cyclodextrin is fromed via a transglycosylation reaction using TreX, a Sulfolobus solfataricus P2 debranching enzyme, isoamylase is used to examine the structure of the product and to produce branched cyclodextrins via reverse reaction) [Kang 2008]; analysis (composition and starch molecular structure of eight rice varieties are studied, rice starches were debranched using isoamylase, different amount and size of longbranch chain of amylopectin influences the compactness of starch structure) [Park 2007b]; food industry (saccharification potential of isoamylases is employed in food industry for preparation of high glucose syrup, maltose, maltitol, trehalose, cyclodextrin and resistant starch from starch) [Ray 2011]; isoamylase can potentially be used in the elucidation of fine structures of polysaccharides and related alpha-glucans and can be also be used as effective additive in dishwashing and laundry detergents [Ray 2011]
Names used in Pseudomonas amyloderamosa: glycogen 6-glucanohydrolase [Amemura 1988, Ara 1993, Wang 2010]; Pseudomonas isoamylase [Yokobayashi 1970]; bacterial isoamylase [Krohn 1997]; glycogen alpha-1,6-glucanohydrolase [Kang 2008, Park 2007b]; isoamylase [Kang 2008, Park 2007b]; glycogen-6-glucanohydrolase [Ray 2011]; ISA1 [Kobayashi 2016]

Protein in Oryza sativa: L. cv. Fujikari [Fujita 1999]; ISA1 (O80403) (L. cv. Nipponbare; ISA1 (O80403): L. cv. Nipponbare) [Utsumi 2006]; cultivar Nipponbare [Yun 2011]; cultivar Kinmaze [Utsumi 2011]; studied in [Kobayashi 2016]
Substrates and products in Oryza sativa: amylopectin + H2O <=> maltose + maltooligosaccharides [Fujita 1999]; glycogen + H2O <=> maltose + maltooligosaccharides [Fujita 1999]; phythoglycogen + H2O <=> ? [Fujita 1999]; amylopectin + H2O -> maltose + maltooligosaccharides [Utsumi 2006]; amylose-extender amylopectin + H2O -> maltose + maltooligosaccharides [Utsumi 2006]; beta limit dextrin + H2O -> maltose + maltooligosaccharides (from maize) [Utsumi 2006]; oyster glycogen + H2O -> ? [Utsumi 2006]; oyster gylcogen + H2O -> maltose + maltooligosaccharides [Utsumi 2006]; phytoglycogen + H2O -> maltose + maltooligosaccharides [Utsumi 2006]; starch + H2O -> maltose + maltooligosaccharides [Utsumi 2006]; amylopectin + H2O -> ? [Yun 2011]; beta-limit dextrin + H2O -> ? [Yun 2011]; recombinant isoamylase 3 does not readily hydrolyze red pullulan and amylose [Yun 2011]; starch + H2O -> ? [Yun 2011]; glycogen + H2O -> maltose + maltooligosaccharides [Utsumi 2011]; amylopectin + H2O -> ? (isoform ISA1 removes the wide range of chains with a degree of polymerization (DP) of 6-20 from amylopectin although the long chains of DP higher than 20 are debranched by the prolonged incubation. Isoform ISA1 shows 356% activity compared to phosphorylase a limit dextrin. Isoform ISA3 shows trace activity compared to phosphorylase a limit dextrin) [Kobayashi 2016]; beta-amylase limit dextrin + H2O -> ? (isoform ISA1 shows 71% activity compared to phosphorylase a limit dextrin. Isoform ISA3 shows 48% activity compared to phosphorylase a limit dextrin) [Kobayashi 2016]; oyster glycogen + H2O -> ? (isoform ISA1 shows 104% activity compared to phosphorylase a limit dextrin. Isoform ISA3 shows 1.5% activity compared to phosphorylase a limit dextrin) [Kobayashi 2016]; phosphorylase a limit dextrin + H2O -> ? (100% activity) [Kobayashi 2016]; phytoglycogen + H2O -> ? (short chains of DP3 and DP4 are most effectively liberated by isoform ISA1 during the short period, and with the elapse of the incubation time intermediate chains with the peak of DP6 are more significantly produced. Almost only short chains of DP3 and DP4 are found after the isoform ISA3 reaction for 5-10 min, then during the course of enzymatic reaction until 60 min a small amount of the DP5-10 chains is found) [Kobayashi 2016]
Inhibitors (-) in Oryza sativa: (NH4)2Mo2O7 (1 mM 22% inhibition, 10 mM 100% inhibition) [Fujita 1999]; beta-cyclodextrin (29%, slightly inhibitory at 10 mM) [Fujita 1999]; CuCl2 (0.1 mM reduce activity to 3%) [Fujita 1999]; HgCl2 (1 mM, complete inhibition) [Fujita 1999]; iodoacetate (21%, slight inhibition) [Fujita 1999]; p-chloromercuribenzoate [Fujita 1999]
KM in Oryza sativa: amylopectin 7.2 mg/ml-1, phytoglycogen 11.9 mg/ml-1, beta-limit dextrin 13.1 mg/ml-1, glycogen 21.8 mg/ml-1 [Fujita 1999]; 0.00002 mM for amylose-extender amylopectin (hetero-oligomer) [Utsumi 2006]; 0.00004 mM for amylose-extender amylopectin (homo-oligomer) [Utsumi 2006]; 0.00012 mM for amylopectin (hetero-oligomer) [Utsumi 2006]; 0.00018 mM for beta-limit dextrin (hetero-oligomer) [Utsumi 2006]; 0.00021 mM for beta-limit dextrin (homo-oligomer) [Utsumi 2006]; 0.00025 mM for amylopectin (homo-oligomer) [Utsumi 2006]; 0.00062 mM for oyster glycogen (hetero-oligomer) [Utsumi 2006]; 0.00067 mM for oyster glycogen (homo-oligomer) [Utsumi 2006]; 0.0054 mM for phytoglycogen (hetero-oligomer) [Utsumi 2006]; 0.0065 mM for phytoglycogen (homo-oligomer) [Utsumi 2006]
Specific activity in Oryza sativa: 51.2 µmol/min/mg (rabbit liver glycogen) [Fujita 1999]
Function in Oryza sativa: malfunction (both overexpression and loss of function of isoamylase 3 in the endosperm generated pleomorphic amyloplasts and starch granules) [Yun 2011]; physiological function (isoamylase 3 facilitates starch metabolism and affects morphological characteristics of plastids in rice. Both overexpression and loss of function of isoamylase 3 in the endosperm generates pleomorphic amyloplasts and starch granules) [Yun 2011]; physiological function (the isoamylase 1 is essential for amylopectin biosynthesis and starch production in rice endosperm. Overexpression of the isoamylase 2 gene brings about a dramatic reduction in kernel size in the dry seed and the transformants contain less than 50% of the starch in the kernel, while the content of soluble sugars, including maltodextrins, malto-oligosaccharides, and simple sugars, increase by about 8fold when compared with the host cultivar Kinmaze) [Utsumi 2011]
Localisation in Oryza sativa: plastid stroma [Yun 2011]; soluble [Utsumi 2011]
Source tissue in Oryza sativa: endosperm [Utsumi 2006, Yun 2011, Utsumi 2011, Kobayashi 2016]
Subunits in Oryza sativa: oligomer (probably homo-tetramer and homohexamer) [Fujita 1999]; oligomer (heterooligomer OsISA1-OsISA2 6*85000, HPLC gel filtration) [Utsumi 2006]; oligomer (homooligomer OsISA1 5 * 830000 and heterooligomer OsISA1-OsISA2 6 * 85000, HPLC gel filtration) [Utsumi 2006]; x * 79000, SDS-PAGE [Yun 2011]; homooligomer [Utsumi 2011]
Molecular weight in Oryza sativa: 83000 Da [Fujita 1999]; 340000 Da (native enzyme, gel filtration, TSKgel G3000SWxl) [Fujita 1999]; 490000 Da (native enzyme, gel filtration, TSKgel G4000SWxl) [Fujita 1999]; 85000 Da (homooligomer OsISA1 5 * 830000 and heterooligomer OsISA1-OsISA2 6 * 85000, HPLC gel filtration) [Utsumi 2006]; 420000 Da (SDS-PAGE, homooligomer, five OsISA1) [Utsumi 2006]; 510000 Da (SDS-PAGE, heterooligomer, hetero-hexamer composed of five OsISA1 and one OsISA2) [Utsumi 2006]; 830000 Da (homooligomer OsISA1 5 * 830000 and heterooligomer OsISA1-OsISA2 6 * 85000, HPLC gel filtration) [Utsumi 2006]; 79000 Da (x * 79000, SDS-PAGE) [Yun 2011]
pH optimum in Oryza sativa: 6.5-7 [Fujita 1999]; 6.5-7.5 [Utsumi 2006]
Temperature optimum in Oryza sativa: 30 °C [Fujita 1999]; 30 °C (homo-oligomer) [Utsumi 2006]; 40 °C (hetero-oligomer) [Utsumi 2006]
Thermal stability in Oryza sativa: 10-40 °C (temperature treatment does not influence the enzyme activity) [Fujita 1999]; 40 °C (homooligomer, complete loss of activity) [Utsumi 2006]; 40-50 °C (hetero-oligomer, loss of 50% activity) [Utsumi 2006]
Cloning in Oryza sativa: isoamylase gene is a single copy in rice genome, located on chromsome 8 [Fujita 1999]; expression of OsISA2 in Escherichia coli [Utsumi 2006]; expression of OsISA2in Escherichia coli [Utsumi 2006]; expressed in Escherichia coli BL21(DE3) cells [Yun 2011]; expressed in Escherichia coli BL21(DE3) Star cells [Utsumi 2011]; expressed in Escherichia coli BL21 cells [Kobayashi 2016]
Purification in Oryza sativa: wild type enzyme by HitrapQ HP and TSKgel G3000SWXL column chromatography, recombinant OsISA2 by HitrapQ HP column chromatography [Utsumi 2006]; HitrapQ column chromatography and TSKgel DEAE-5PW gel filtration [Utsumi 2011]; HitrapQ column chromatography and TSKgel DEAE-5PW column chromatography [Kobayashi 2016]
Names used in Oryza sativa: rice isoamylase [Fujita 1999]; glycogen alpha-1,6-glucanohydrolase [Utsumi 2006]; isoamylase [Utsumi 2006]; OsISA1 [Utsumi 2006]; OsISA2 [Utsumi 2006]; ISA3 [Yun 2011, Kobayashi 2016]; ISA1 [Utsumi 2011, Kobayashi 2016]; ISA2 [Utsumi 2011]

Protein in Zea mays: studied in [Rahman 1998]; iso2 (Q84UE6) (isoform ISA2) [Kubo 2010]; SU1 (B6U0X5) (gene isa2; SU1 (B6U0X5): gene su-1) [Lin 2013, Facon 2013]
Natural substrates and products in Zea mays: starch + H2O <=> ? [Rahman 1998]; glycogen + H2O -> maltose + maltooligosaccharides [Kubo 2010]; amylopectin + H2O -> ? [Facon 2013]; maize starch + H2O -> ? [Facon 2013]; Zea mays subunit ISA 2 alone is catalytically inactive [Facon 2013]
Substrates and products in Zea mays: amylopectin + H2O <=> maltose + maltooligosaccharides (or the beta-limit dextrins, cleaves the branching points completely in vitro) [Rahman 1998]; glycogen + H2O <=> maltose + maltooligosaccharides (cleaves the branching points completely in vitro) [Rahman 1998]; glycogen + H2O <=> maltose + maltooligosaccharides (or the beta-limit dextrins) [Rahman 1998]; phythoglycogen + H2O <=> ? [Rahman 1998]; amylopectin + H2O -> ? [Lin 2013]; maize starch + H2O -> ? [Lin 2013]; beta-limit dextrin + H2O -> ? [Facon 2013]
Function in Zea mays: physiological function (the isoamylase ISA1/ISA2 heteromeric complexes II and III are not required in maize endosperm for normal starch content and structure, and the ISA1 homomeric complex is sufficient for most ISA functions. ISA1 is required for the accumulation of ISA2, which is regulated posttranscriptionally, while the absence of ISA2 in isa2-339 mutants has no effect on the accumulation of ISA1 mRNA or protein) [Kubo 2010]; evolution (the enzyme belongs to the glycosyl hydrolase family 13 GH13, and harbors a carbohydrate-binding module family 48 (CBM48) domain) [Lin 2013, Facon 2013]; malfunction (the ISA1 homomer does not provide the full physiological function of ISA activity in maize leaves. This is in contrast to the endosperm, where loss of ISA2, and thus the ISA1/ISA2 heteromeric enzyme, can be tolerated without major defects. Mutants without ISA2 differ in leaf starch content, granule morphology, and amylopectin structure compared with nonmutants or lines lacking both ISA1 and ISA2, mutant phenotypes, overview) [Lin 2013]; malfunction (the ISA1 homomer does not provide the full physiological function of ISA activity in maize leaves. This is in contrast to the endosperm, where loss of ISA2, and thus the ISA1/ISA2 heteromeric enzyme, can be tolerated without major defects. Mutants without ISA2 differ in leaf starch content, granule morphology, and amylopectin structure compared with nonmutants or lines lacking both ISA1 and ISA2. Plastids from maize leaves lacking ISA2 exhibit a nearly normal appearance with the exception that starch granules appear to be slightly smaller than in wild-type, mutant phenotypes, overview) [Lin 2013]; Zea mays subunit ISA1 is active by itself and does not require subunit ISA2 for activity, subunit ISA 2 alone is catalytically inactive [Facon 2013]; Zea mays subunit ISA1 is active by itself, either in vitro or in transgenic Arabidopsis leaves, and does not require subunit ISA2 for activity [Facon 2013]
Expression in Zea mays: down-regulated (the isoform ISA1 transcript level is low during starch degradation) [Kubo 2010]; isoform ISA2 transcript is relatively abundant during periods of either starch biosynthesis or catabolism [Kubo 2010]; up-regulated (the isoform ISA1 transcript level is elevated in tissues where starch is synthesized) [Kubo 2010]
Localisation in Zea mays: chloroplast [Lin 2013, Facon 2013]
Source tissue in Zea mays: endosperm [Rahman 1998, Kubo 2010]; kernel [Rahman 1998]; endosperm (the ISA1 homomer does not provide the full physiological function of ISA activity in maize leaves. This is in contrast to the endosperm, where loss of ISA2, and thus the ISA1/ISA2 heteromeric enzyme, can be tolerated without major defects) [Lin 2013]; leaf (three ISA activity forms are observed in leaves, two ISA1/ISA2 heteromultimers and one ISA1 homomultimer. ISA1 homomultimer activity exists in mutants lacking ISA2. Mutants without ISA2 differ in leaf starch content, granule morphology, and amylopectin structure compared with nonmutants or lines lacking both ISA1 and ISA2. The data imply that both the ISA1 homomultimer and ISA1/ISA2 heteromultimer function in the maize leaf. The ISA1 homomer does not provide the full physiological function of ISA activity in maize leaves. This is in contrast to the endosperm, where loss of ISA2, and thus the ISA1/ISA2 heteromeric enzyme, can be tolerated without major defects) [Lin 2013]; endosperm (only ISA1, no ISA2) [Facon 2013]; leaf (ISA1 and ISA2) [Facon 2013]; not in endosperm [Facon 2013]
Variants in Zea mays: generation of mutant isa2-339 [Lin 2013]; generation of mutant su1-4582 [Lin 2013]
Subunits in Zea mays: x * 75000, SDS-PAGE [Lin 2013]; x * 80000, about, SDS-PAGE [Lin 2013]; dimer (2 * 85000, ISA1 dimer, SDS-PAGE) [Facon 2013]; monomer (1 * 85000, ISA1 monomer, SDS-PAGE) [Facon 2013]
Molecular weight in Zea mays: 75000 Da (SU1) [Rahman 1998]; 79000 Da (maize gene su1 recombinant polypeptide, expressed in E. coli) [Rahman 1998]; 141000 Da (isoamylase II, gel filtration) [Rahman 1998]; 300000 Da (wild type endosperm contains three high molecular mass ISA complexes resolved by gel filtration and native-PAGE. Two complexes of approximately 400 kDa contain both isoform ISA1 and isoform ISA2, and an approximately 300 kDa complex contains isoform ISA1 but not isoform ISA2) [Kubo 2010]; 400000 Da (wild type endosperm contains three high molecular mass ISA complexes resolved by gel filtration and native-PAGE. Two complexes of approximately 400 kDa contain both isoform ISA1 and isoform ISA2, and an approximately 300 kDa complex contains isoform ISA1 but not isoform ISA2) [Kubo 2010]; 75000 Da (x * 75000, SDS-PAGE) [Lin 2013]; 80000 Da (x * 80000, about, SDS-PAGE) [Lin 2013]; 85000 Da (1 * 85000, ISA1 monomer, SDS-PAGE) [Facon 2013]; 85000 Da (2 * 85000, ISA1 dimer, SDS-PAGE) [Facon 2013]; 158000 Da (ISA2 dimer, gel filtration and analytical ultracentrifugation) [Facon 2013]
pH optimum in Zea mays: 6-7 [Rahman 1998]
Temperature optimum in Zea mays: 25-37 °C [Rahman 1998]
Cloning in Zea mays: gene su1, expressed in Escherichia coli, pAR4 [Rahman 1998]; recombinant GST-ISA2 fusion protein is expressed in Escherichia coli Rosetta DE3-pLysS cells [Kubo 2010]; DNA and amino acid sequence determination and analysis, sequence comparisons [Lin 2013]; gene isa2, single expression of C-terminally His8-tagged subunit in Escherichia coli strain BL21(DE3) or co-expression with untagged ISA1 subunit in Escherichia coli [Facon 2013]; gene su-1, single expression of C-terminally His8-tagged subunit ISA1 in Escherichia coli strain BL21(DE3), co-expression of untagged ISA1 subunit with C-terminally His8-tagged subunit ISA2 in Escherichia coli. Zea mays ISA1 subunit is heterologously expressed in Arabidopsis thaliana lacking endogenous ISA1 or lacking both native ISA1 and ISA2 via transfection with Agrobacterium tumefaciens strain GV3101. The maize protein functions in Arabidopsis leaves to support nearly normal starch metabolism in the absence of any native ISA1 or ISA2 [Facon 2013]
Purification in Zea mays: HiTrapQ column chromatography and Superdex 200 gel filtration [Kubo 2010]; native subunit ISA2 from leaves by anion exchange chromatography, ultrafiltration, and gel filtration, separation from subunit ISA1 [Lin 2013]; native subunit ISAI from leaves by anion exchange chromatography, ultrafiltration, and gel filtration, separation from subunit ISA2 [Lin 2013]; recombinant C-terminally His8-tagged single subunit ISA1 or ISA1 in complex with His8-tagged ISA2 from Escherichia coli strain BL21(DE3) by nickel affinity chromatography [Facon 2013]; recombinant C-terminally His8-tagged single subunit ISA2 or His8-tagged ISA2 in complex with ISA1 from Escherichia coli strain BL21(DE3) by nickel affinity chromatography [Facon 2013]
Names used in Zea mays: isoamylase II [Rahman 1998]; maize Sugary-1 isoamylase [Rahman 1998]; SU1 isoamylase [Rahman 1998]; ISA [Kubo 2010]; isoamylase-type starch-debranching enzyme [Kubo 2010]; ISA1 [Lin 2013, Facon 2013]; ISA2 [Lin 2013, Facon 2013]; isoamylase-type starch debranching enzyme 1 [Lin 2013, Facon 2013]; isoamylase-type starch debranching enzyme 2 [Lin 2013, Facon 2013]; ZmISA1 [Facon 2013]; ZmISA2 [Facon 2013]

References:
[Amemura 1988] Amemura, A.; Chakraborty, R.; Fujita, M.; Noumi, T.; Masamitsu, F. Cloning and nucleotide sequence of the isoamylase gene from Pseudomonas amyloderamosa SB-15 (1988), J. Biol. Chem., 263, 9271-9275.
[Amemura 1980] Amemura, A.; Konishi, Y.; Harada, T. Molecular weight of the undegraded polypeptide chain of Pseudomonas amyloderamosa isoamylase (1980), Biochim. Biophys. Acta, 611, 390-393.
[Kato 1977] Kato, K.; Konishi, Y.; Amemura, A.; Harada, T. Affinity chromatography of Pseudomonas isoamylase on cross-linked amylose gel (1977), Agric. Biol. Chem., 41, 2077-2080.
[Kitagawa 1975] Kitagawa, H.; Amemura, A.; Harada, T. Studies on the inhibition and molecular properties of crystalline Pseudomonas isoamylase (1975), Agric. Biol. Chem., 39, 989-994.
[Lee 1972] Lee, E.Y.C.; Whelan, W.J. Glycogen and starch debranching enzymes (1972), The Enzymes, 3rd Ed. (Boyer, P. D. , ed. ), 5, 191-234.
[Yokobayashi 1970] Yokobayashi, K.; Misaki, A.; Harada, T. Purification and properties of Pseudomonas isoamylase (1970), Biochim. Biophys. Acta, 212, 458-469.
[Fujita 1990] Fujita, F.; Sakai, S.; Futai, M.; Amemura, A. Characterization of an isoamylase-hyperproducing mutant of Pseudomonas amyloderamosa (1990), Agric. Biol. Chem., 54, 2315-2321.
[Katsuya 1998] Katsuya, Y.; Mezaki, Y.; Kubota, M.; Matsuura, Y. Three-dimensional structure of Pseudomonas isoamylase at 2.2 A resolution (1998), J. Mol. Biol., 281, 885-897.
[Ara 1993] Ara, K.; Saeki, K.; Ito, S. Purification and characterization of an alkaline isomylase from an alkalophilic strain of Bacillus (1993), J. Gen. Microbiol., 139, 781-786.
[Lin 1994] Lin, L.L.; Fang, T.Y.; Chu, W.S.; Hsu, W.H. Improved elution of isoamylase adsorbed on raw starch and the preservation of purified enzyme (1994), Lett. Appl. Microbiol., 19, 383-385.
[Krohn 1997] Krohn, M.; Barry, G.F.; Kishore, G.M. An isoamylase with neutral pH optimum from a Flavobacterium species: cloning, characterization and expression of the iam gene (1997), Mol. Gen. Genet., 254, 469-478.
[Rahman 1998] Rahman, A.; Wong, K.s.; Jane, J.l.; Myers, A.M.; James, M.G. Characterization of SU1 isoamylase, a determinant of storage starch structure in maize (1998), Plant Physiol., 117, 425-435.
[Fujita 1999] Fujita, N.; Kubo, A.; Francisco, P.B.Jr.; Nakakita, M.; Harada, K.; Minaka, N.; Nakamura, Y. Purification, characterization, and cDNA structure of isoamylase from developing endosperm of rice (1999), Planta, 208, 283-293.
[Kang 2008] Kang, H.K.; Cha, H.; Yang, T.J.; Park, J.T.; Lee, S.; Kim, Y.W.; Auh, J.H.; Okada, Y.; Kim, J.W.; Cha, J.; Kim, C.H.; Park, K.H. Enzymatic synthesis of dimaltosyl-beta-cyclodextrin via a transglycosylation reaction using TreX, a Sulfolobus solfataricus P2 debranching enzyme (2008), Biochem. Biophys. Res. Commun., 366, 98-103.
[Utsumi 2006] Utsumi, Y.; Nakamura, Y. Structural and enzymatic characterization of the isoamylase1 homo-oligomer and the isoamylase1-isoamylase2 hetero-oligomer from rice endosperm (2006), Planta, 225, 75-87.
[Park 2007b] Park, I.M.; Ibanez, A.M.; Shoemaker, C.F. Rice starch molecular size and its relationship with amylose content (2007), Starch Staerke, 59, 69-77.
[Wang 2010] Wang, S.; Lai, J.; Huang, M.; Tai, C.; Liu, H. Deactivation of isoamylase and β-amylase in the agitated reactor under supercritical carbon dioxide (2010), Bioprocess Biosyst. Eng., 33, 1007-1015.
[Ray 2011] Ray, R. Microbial isoamylases: An overview (2011), Am. J. Food Technol., 6, 1-18.
[Yun 2011] Yun, M.S.; Umemoto, T.; Kawagoe, Y. Rice debranching enzyme isoamylase3 facilitates starch metabolism and affects plastid morphogenesis (2011), Plant Cell Physiol., 52, 1068-1082.
[Kubo 2010] Kubo, A.; Colleoni, C.; Dinges, J.R.; Lin, Q.; Lappe, R.R.; Rivenbark, J.G.; Meyer, A.J.; Ball, S.G.; James, M.G.; Hennen-Bierwagen, T.A.; Myers, A.M. Functions of heteromeric and homomeric isoamylase-type starch-debranching enzymes in developing maize endosperm (2010), Plant Physiol., 153, 956-969.
[Utsumi 2011] Utsumi, Y.; Utsumi, C.; Sawada, T.; Fujita, N.; Nakamura, Y. Functional diversity of isoamylase oligomers: the ISA1 homo-oligomer is essential for amylopectin biosynthesis in rice endosperm (2011), Plant Physiol., 156, 61-77.
[Lin 2013] Lin, Q.; Facon, M.; Putaux, J.L.; Dinges, J.R.; Wattebled, F.; DHulst, C.; Hennen-Bierwagen, T.A.; Myers, A.M. Function of isoamylase-type starch debranching enzymes ISA1 and ISA2 in the Zea mays leaf (2013), New Phytol., 200, 1009-1021.
[Facon 2013] Facon, M.; Lin, Q.; Azzaz, A.M.; Hennen-Bierwagen, T.A.; Myers, A.M.; Putaux, J.L.; Roussel, X.; DHulst, C.; Wattebled, F. Distinct functional properties of isoamylase-type starch debranching enzymes in monocot and dicot leaves (2013), Plant Physiol., 163, 1363-1375.
[Kobayashi 2016] Kobayashi, T.; Sasaki, S.; Utsumi, Y.; Fujita, N.; Umeda, K.; Sawada, T.; Kubo, A.; Abe, J.; Colleoni, C.; Ball, S.; Nakamura, Y. Comparison of chain-length preferences and glucan specificities of isoamylase-type alpha-glucan debranching enzymes from rice, Cyanobacteria, and Bacteria (2016), PLoS ONE, 11, e0157020 .